CPD-17483 (cpd36751) in ModelSEED biochemistry

formula C28H50O8PR2, charge -1; SMILES *OP(=O)([O-])OC[C@@H](COC(=O)CCCCCCCCCCCCC/C=C\CCCCCCCC)OC(*)=O

Synonyms: 1-24:1-2-acyl-[glycerolipid]; 1-[(15Z)-tetracos-15-enoyl]-2-acyl-[phosphoglyceride]; a 1-[(15Z)-tetracos-15-enoyl]-2-acyl-phosphoglycerolipid

MetaCyc CPD-17483; ChEBI 142022

Formed in:
- O2 + 2 H+ + 2 FERROCYTOCHROME-B5 + CPD-17484 <=> 2 H2O + 2 FERRICYTOCHROME-B5 + CPD-17483 (rxn41660, EC 1.14.19.bc)
- O2 + 2 H+ + CPD-17484 + 2 Fe(II)-[cytochrome b5] <=> 2 H2O + CPD-17483 + 2 Fe(III)-[cytochrome b5] (rxn54323)